MNXR94747: 2-Acyl-sn-glycero-3-phosphatidate (n-C16:1) transporter via facilitated diffusion (periplasm)

Reaction: 2-hexadec-9-enoyl-sn-glycerol 3-phosphate (MNXM5464) [side 1] = 2-hexadec-9-enoyl-sn-glycerol 3-phosphate (MNXM5464) [side 2]
Mass and charge balanced. Transport between compartments.

The same reaction in each source database:
- BiGG 2AGPA161tipp (2-Acyl-sn-glycero-3-phosphatidate (n-C16:1) transporter via facilitated diffusion (periplasm)): 2-hexadec-9-enoyl-sn-glycerol 3-phosphate [cytosol] = 2-hexadec-9-enoyl-sn-glycerol 3-phosphate [periplasm]
- ModelSEED rxn07936 (2-Acyl-sn-glycero-3-phosphatidate (n-C16:1) transporter via facilitated diffusion (periplasm); 2-Acyl-sn-glycero-3-phosphatidate (n-C16:1) transporter via facilitated diffusion; 2AGPA161tipp): 2-hexadec-9-enoyl-sn-glycerol 3-phosphate [outside] = 2-hexadec-9-enoyl-sn-glycerol 3-phosphate [inside]
